Target: ATP8B1
Organism: Homo sapiens
Identifier: O43520
Protein name: Phospholipid-transporting ATPase IC

Regulation collected from pathway and interaction resources:
1. MYC (Myc proto-oncogene protein) inhibits ATP8B1 [SPIKE; PMID 17093053]
2. AR (Androgen receptor) regulates transcription of ATP8B1 [HTRIdb; PMID 20610535]
3. Binding partners, no direction known: TMEM30A [HINT, IntAct; PMID 19731236, 20947505, 20961850, 21914794, 25947375, 35349344, 35416773, 37980352]; TMEM30B [HINT, IntAct; PMID 20947505, 20961850, 21914794, 35349344]

Intercellular roles and location: intracellular, plasma membrane, receptor, transmembrane